Reaction: Phosphatidylinositol(16:0/16:0) (MNXM1093608) + phosphate (MNXM9) = 1-Phosphatidyl-1D-myo-inositol 3-phosphate(16:0/16:0) (MNXM1093628) + H2O (WATER)
Not balanced or not checked.
Compounds:
- Phosphatidylinositol(16:0/16:0) (MNXM1093608; biggM:pail160)
- phosphate (MNXM9; chebi:43474), HO4P, charge -2, SMILES [H]OP(=O)([O-])[O-]
- 1-Phosphatidyl-1D-myo-inositol 3-phosphate(16:0/16:0) (MNXM1093628; biggM:pail3p160)
- H2O (WATER; mnx:WATER), H2O, charge 0, SMILES [H]O[H]

The same reaction in each source database:
- BiGG: Phosphate + Phosphatidylinositol(16:0/16:0) = H2O H2O + 1-Phosphatidyl-1D-myo-inositol 3-phosphate(16:0/16:0)

Names: Phosphatidylinositol 3-phosphatase (16:0/16:0)

Source identifiers: BiGG PIP3P_PALM_PALM_c
MetaNetX MNXR160784
